EC 2.7.1.91: sphinganine kinase (BRENDA) (part 5 of 11)
Reaction: ATP + sphinganine = ADP + sphinganine 1-phosphate
KM in Homo sapiens: 0.02 mM for D-erythro-sphingosine (pH and temperature not specified in the publication, mutant G113A) [Baker 2013]; 0.02 mM for D-erythro-sphingosine (pH and temperature not specified in the publication, mutant K27A) [Baker 2013]; 0.02 mM for D-erythro-sphingosine (pH and temperature not specified in the publication, mutant S79A) [Baker 2013]; 0.022 mM for D-erythro-sphingosine (pH and temperature not specified in the publication, mutant G82A) [Baker 2013]; 0.0257 mM for D-erythro-sphingosine (pH and temperature not specified in the publication, mutant E180Q) [Baker 2013]; 0.0366 mM for D-erythro-sphingosine (pH and temperature not specified in the publication, mutant D176N) [Baker 2013]; 0.0628 mM for ATP (pH and temperature not specified in the publication, mutant E180Q) [Baker 2013]; 0.071 mM for ATP (pH and temperature not specified in the publication, mutant G113A) [Baker 2013]; 0.073 mM for ATP (pH and temperature not specified in the publication, mutant K27A) [Baker 2013]; 0.0774 mM for ATP (pH and temperature not specified in the publication, mutant D176N) [Baker 2013]; 0.078 mM for ATP (pH and temperature not specified in the publication, mutant K29A) [Baker 2013]; 0.0884 mM for ATP (pH and temperature not specified in the publication, mutant D178N) [Baker 2013]; 0.09 mM for ATP (pH and temperature not specified in the publication, mutant G26A) [Baker 2013]; 0.092 mM for ATP (pH and temperature not specified in the publication, mutant K103R) [Baker 2013]; 0.0947 mM for ATP (pH and temperature not specified in the publication, mutant E182Q) [Baker 2013]; 0.108 mM for D-erythro-sphingosine (pH and temperature not specified in the publication, mutant D178N) [Baker 2013]; 0.124 mM for ATP (pH and temperature not specified in the publication, mutant S79A) [Baker 2013]; 3.8 mM for ATP (pH and temperature not specified in the publication, mutant G82A) [Baker 2013]; Michaelis-Menten kinetics [Wang 2013]; 0.02 mM for ATP (recombinant wild-type enzyme, pH and temperature not specified in the publication) [Wang 2013]; 0.0255 mM for ATP (recombinant mutant D81N enzyme, pH and temperature not specified in the publication) [Wang 2013]; 0.017 mM for ATP (isoform SphK1, at pH 7.4 and 23°C) [Kashem 2016]; 0.084 mM for ATP (isoform SphK2, at pH 7.4 and 23°C) [Kashem 2016]
kcat in Homo sapiens: 0.0065 s-1 for ATP (recombinant mutant D81N enzyme, pH and temperature not specified in the publication) [Wang 2013]; 0.0427 s-1 for ATP (recombinant wild-type enzyme, pH and temperature not specified in the publication) [Wang 2013]; 0.53 s-1 for ATP (isoform SphK2, at pH 7.4 and 23°C) [Kashem 2016]; 7 s-1 for ATP (isoform SphK1, at pH 7.4 and 23°C) [Kashem 2016]
kcat/KM in Homo sapiens: 6.3 mM-1 s-1 for ATP (isoform SphK2, at pH 7.4 and 23°C) [Kashem 2016]; 410 mM-1 s-1 for ATP (isoform SphK1, at pH 7.4 and 23°C) [Kashem 2016]
Specific activity in Homo sapiens: 0.184 µmol/min/mg (native isozyme SK1 in cell extract) [Roberts 2004]; 19.34 µmol/min/mg (purified recombinant isozyme SK1) [Roberts 2004]; 43.4 µmol/min/mg (recombinant isozyme SK1 in cell extract of recombinant cells) [Roberts 2004]; Vmax of different splicing variants of both isozymes [Billich 2003]
Function in Homo sapiens: physiological function (under basal conditions, SK1, integrin alphaVbeta3 and CD31 exist as a heterotrimeric complex. Under conditions that affect endothelial cell survival such as loss of contact with the extracellular matrix or growth factor activation, more of this heterotrimeric complex forms. Increased heterotrimeric complex formation requires SK1 phosphorylation at serine 225 for, activation of integrin alphaVbeta3, and endothelial cell survival signals, including Bcl-X and nuclear factor-B pathways. beta3-Integrin depletion confirms the requirement for this heterotrimeric complex in SK1-mediated endothelial cell survival) [Gamble 2009]; physiological function (isoform Sk1 interacts with four-and-a-half LIM only protein FHL-2. Overexpression of FHL-2 in endothelial cells inhibits VEGF-induced Sk1 activity, phosphatidylinositol 3-kinase activity, and phosphorylation of Akt and eNOS. Overexpression of FHL-2 has no effect on sphinganine 1-phosphate induced Akt phosphorylation. VEGF stimulation decreases the binding of FHL-2 and Sk1. Depletion of FHL-2 by siRNA increases endothelial cell migration accompanied with Sk1 and Akt activation) [Hayashi 2009]; physiological function (overexpression of SK1 results in inhibition of permeability similar to that seen for Ang-1, which rapidly and transiently stimulates SK1 activity and phosphorylation, and induces an increase in intracellular sphingosine 1-phosphate concentration. Knockdown of SK1 by siRNA blocks Ang-1-mediated inhibition of permeability. Transfection with S225A, a nonphosphorylatable mutant of SK1, inhibits basal leakiness, and both S225A and a dominant-negative SK1 mutant remove the capacity of Ang-1 to inhibit endotheial cell permeability. These effects are independent of extracellular sphingosine 1-phosphate) [Li 2008a]; physiological function (adenovirus-mediated SPK1 gene transfer to rat mesothelial cells increases the cellular SPK1 activity, and leads to enhanced migration. Median adhesion scores are significantly lower in the transfected group than in controls in both rat caecum and rat uterine horn models) [Guo 2008]; physiological function (SphK1 activity is stimulated under low oxygen conditions and regulated by reactive oxygen species. The SphK1-dependent stabilization of HIF-1alpha levels is mediated by the Akt/glycogen synthase kinase-3beta signaling pathway that prevents its von Hippel-Lindau proteinmediated degradation by the proteasome. The pharmacologic and RNA silencing inhibition of SphK1 activity prevents the accumulation of HIF-1A and its transcriptional activity in several human cancer cell lineages from prostate, brain, breast, kidney, and lung, suggesting a canonical pathway) [Ader 2008]
Function in Homo sapiens: physiological function (knockdown of SK1 expression by specific siRNA inhibits 11,12-epoxyeicosatrienoic acid-induced endothelial cell proliferation and migration, whereas SK2 siRNA knockdown is without effect) [Yan 2008]; physiological function (endothelial cells overepressing isoform Sk1 show reduced cell survival under conditions of stress, enhanced caspase-3 activity, cell cycle inhibition, and cell-cell junction disruption) [Limaye 2009a]; physiological function (HUVEC cells with 3- to 5fold overexpression of isoform SK1 show an enhanced migratory capacity and a stimulated rate of capillary tube formation. The cells show constitutive activation, and a more augmented vascular cell adhesion molecule VCAM-1 and E selectin response to TNF compared with empty vector control cells) [Limaye 2009b]; physiological function (overexpression of isoform Sk1 in ML-1 cells results in increased expression of sphingosine 1-phosphate, which can be attenuated by inhibiting Sk1 activity and an ATP-binding cassette transporter. Overexpression of Sk1 enhances serum-induced migration of ML-1 cells. Inhibition of protein kinase Calpha attenuates migration in Sk1 overexpressing cells. Overexpressing cells show an impaired adhesion, slower cell growth, and up-regulation of ERK1/2 phosphorylation) [Bergelin 2009]; physiological function (isoform Sk1 activity is causally associated with endocrine resistance in MCF-7 cells. Enforced overexpression of Sk1 results in enhanced cell proliferation and resistance to tamoxifen-induced cell growth arrest and apoptosis. Tamoxifen-resistant cells exhibit higher levels of Sk1 expression and activity. Inhibition of Sk1 by pharmaceutical inhibitors or the dominant-negative mutant G82D restores the antiproliferative and proapoptotic effect of tamoxifen. Silencing of isoform Sk1, but not Sk2, expression by siRNA also restores the tamoxifen responsiveness in the resistant cells) [Sukocheva 2009]; physiological function (stimulation of the lung epithelial cell line A-549 by thrombin leads to transient increase of SPHK1 activity and elevation of intracellular sphingosine 1-phosphate, abrogation of this stimulation by SPHK1-specific siRNA, pharmacological inhibition, or expression of a dominant-negative SPHK1 mutant blocks the response to thrombin. PAR-1 or thrombin-induced cytokine production and adhesion factor expression of human umbilical vein endothelial cells is also dependent on SPHK1) [Billich 2009]; physiological function (the growth of SphK2-deficient MCF-7 breast tumor xenografts is markedly delayed when compared with controls. Infiltration of macrophages in SphK2-deficient and control tumors is comparable. Tumor-associated macrophages from SphK2-deficient tumors display a pronounced anti-tumor phenotype, showing an increased expression of pro-inflammatory markers/mediators such as NO, TNF-alpha, IL-12 and MHCII and a low expression of anti-inflammatory IL-10 and CD206) [Weigert 2009]
Function in Homo sapiens: physiological function (cell lines sensitive to daunorubicin show increased ceramide content, while cell lines resistant to daunorubicin do not when treated with low doses of drug. Upon daunorubicin treatment, sphinganine 1-phosphate decreases more in the sensitive cell lines than in the resistant cell lines. A sphinganine kinase inhibitor recovers the daunorubicin sensitivity of daunorubicin resistant cells. The modulation of isoform Sk1 gene expression by overexpression or using siRNA affects the daunorubicin sensitivity of cell lines) [Sobue 2008a]; physiological function (depletion of isoform Sk1 by siRNA or inhibitors leads to accelerated connective tissue growth factor CTGF induction, mediated by sphingosine 1-phosphate) [Ren 2009]; physiological function (under hypoxia, isoform Sk2 shows an increase in protein level and activity, which correlates with the release of shingosine 1-phosphate into the medium. Knockdown of Sk2 by siRNA releives chemoresistance of A-450 cells under hypoxia and conditioned medium obtained from Sk2 knock-down cells is only partly protective, while conditioned medium of cells with normal levels of Sk2, incubated for 24 h under hypoxia, protects naive A-549 cells from etoposide-induced cell death) [Schnitzer 2009]; physiological function (SphK1 enforced expression in PC-3 and LNCaP cells shifts the lipid biostat toward prosurvival sphingosine 1-phosphate and protects against B-5354cinduced apoptosis) [Pchejetski 2008]; physiological function (SphK1 siRNA reduces both the SphK1 mRNA and the protein levels by 70% and has no effect on SphK2 expression. The SphK2 siRNA is equally specific but somewhat less efficient at reducing SphK2 expression. Decreasing SphK1expression significantly decreases both TGFbeta-induced chemotactic migration and invasion, whereas decreasing SphK2 expression inhibits chemotactic migration less effectively and has no effect on chemotactic invasion. Decreased expression of SphKs also inhibits TGFbeta activation of ERK1/2. TGFbeta activation of sphingosine kinases and formation of sphinmgosine 1-phosphate contribute to non-Smad signaling) [Miller 2008]; physiological function (filamin A links SphK1 and S1P1 receptor to locally influence the dynamics of actin cytoskeletal structures by orchestrating the concerted actions of of SphK1, FLNa, and PAK1, each of which requires and/or regulates the actions of the others, at lamellipodia to promote cell movement) [Maceyka 2008]; physiological function (short-term androgen removal induces a rapid and transient SphK1 inhibition associated with a reduced cell growth in vitro and in vivo, an event that is not observed in the hormone-insensitive PC-3 cells. The addition of dihydrotestosterone to androgen-deprived LNCaP cells re-establishes cell proliferation, through an androgen receptor/PI3K/Akt dependent stimulation of SphK1, and inhibition of SphK1 can markedly impede the effects of dihydrotestosterone. Long-term removal of androgen support in LNCaP and C4-2B cells results in a progressive increase in SphK1 expression and activity throughout the progression to androgen-independence state, which is characterized by the acquisition of a neuroendocrine-like cell phenotype. Inhibition of the PI3K/Akt pathway by negatively impacting SphK1 activity can prevent neuroendocrine differentiation in both cell models, an event that can be mimicked by SphK1 inhibitors) [Dayon 2009]
Function in Homo sapiens: physiological function (expression of isoform SK1 artificially targeted to the endoplasmic reticulum or without targeting signal, but surprisingly not plasma membrane-targeted SK1, results in a dramatic increase in the phosphorylation of dihydrosphingosine. Knockdown of endogenous SK1 diminishes both dihydrosphingosine-1-phosphate and sphinganine 1-phosphate levels. Sphinganine 1-phosphate produced at the plasma membrane is degraded to the same extent as that produced in the endoplasmic reticulum indicating that there is an efficient mechanism for the transport of sphinganine 1-phosphate. Sphinganine 1-phosphate degradation is primarily driven by lyase cleavage of sphinganine 1-phosphate) [Siow 2010]; physiological function (application of siRNA-SPHK1 and sphingosine kinase inhibitor effectively blocks the expression of hypoxia inducible factor 1alpha, phospho-AKT and vascular endothelial growth factor production in PC-3 cells under hypoxia) [Cho 2011]; physiological function (mice with kidney-specific overexpression of enhanced green fluorescent protein fused to isoform SK1 have significantly improved renal function with lower plasma creatinine, renal necrosis, apoptosis, and inflammation. Overexpression of the fusion protein cultured human proximal tubule cells protects against peroxide-induced necrosis. Selective overexpression of the construct leads to increased HSP27 mRNA and protein expression in vivo and in vitro. Functional protection as well as induction of HSP27 with the construct overexpression in vivo is blocked with sphingosine-1-phosphate-1 receptor-1 antagonism) [Park 2011]; malfunction (deletion of any one of the conserved domains hSK1DELTA17-36, hSK1DELTA72-96, hSK1DELTA107-119, hSK1DELTA165-198, or hSK1DELTA338-344 results in loss of interaction with calcium-loaded, sepharose-bound calmodulin, presumably due to improper protein folding, and sphingosine kinase activity. Truncation of the C-terminal 41 residues (hSK1DELTA344-384) also results in misfolded, inactive protein. In contrast, deletion of 17 residues (hSK1 DELTA368-384) yields a protein with affinity for calcium-calmodulin with activity equivalent to the wild-type enzyme) [Baker 2013]; metabolism (the interconversion of sphingosine and sphingosine 1-phosphate is mediated in the forward direction by sphingosine kinase and in the opposing way by specific sphingosine 1-phosphate phosphatases and less specific lipid phosphate phosphatases) [Baker 2013]; metabolism (the interconversion of sphingosine and sphingosine1-phosphate is mediated in the forward direction by sphingosine kinase and in the opposing way by specific sphingosine 1-phosphate phosphatases and less specific lipid phosphate phosphatases) [Baker 2013]
Function in Homo sapiens: analysis of the catalytic mechanism of the enzyme, residues G79, G80, G82, and K103 are important. Sequence comparison of human isozymes sphingosine kinases 1 and 2 [Baker 2013]; analysis of the catalytic mechanism of the enzyme, sequence comparison of human isozymes sphingosine kinases 1 and 2 [Baker 2013]; physiological function (isozymes sphingosine kinases 1 and 2 (SK1 and SK2) generate the bioactive lipid mediator sphingosine 1-phosphate and as such play a significant role in cell fate and in human health and disease, SK1 and SK2 have overlapping, yet in some cases opposing, effects, overview. D-erythro-Sphingosine 1-phosphate elicits numerous cellular responses via a family of G-protein coupled receptors, as well as intracellular effectors) [Baker 2013]; malfunction (dysregulation of the sphingosine-1-phosphate pathway is linked to a number of immune system disorders) [Dickinson 2015]; physiological function (sphingosine-1-phosphate is a lipid second messenger formed upon phosphorylation of sphingosine by sphingosine kinase and plays a crucial role in natural killer cell proliferation, migration, and cytotoxicity) [Dickinson 2015]; malfunction (loss of sphingosine kinase 1 potentiates induction of the chemokine RANTES (regulated on activation, normal T cell expressed and secreted, also known as CCL5) in HeLa cells stimulated with TNF-alpha despite RANTES induction being highly dependent on the NF-kappaB pathway. Analysis of the mechanism by which SK1 regulates RANTES induction, overview. Loss of SK1 strongly upregulates RANTES independently of effects on NF-kappaB activation, while loss of SK2 does not affect NF-kappaB pathway activation) [Adada 2013]; physiological function (sphingosine kinase 1 produces the pro-survival sphingolipid sphingosine 1-phosphate and is implicated in inflammation, proliferation, and angiogenesis. The enzyme is required for activation of p38 MAPK, but is not required for transcriptional NF-kappaB activity following TNF treatment. But nuclear translocation of NF-kappaB subunits does not require enzyme SK1) [Adada 2013]; schematic model of the proposed mechanism of the phosphorylation of D-erythro-sphingosine catalyzed by isozyme SK1 [Baek 2013]; physiological function (sphingosine 1-phosphate is a pleiotropic signaling molecule that acts as a ligand for five G-protein coupled receptors (S1P1-5) whose downstream effects are implicated in a variety of important pathologies including sickle cell disease, cancer, inflammation, and fibrosis. The synthesis of S1P is catalyzed by sphingosine kinase (SphK) isoforms 1 and 2) [Patwardhan 2015]
Function in Homo sapiens: physiological function (sphingosine 1-phosphate is a pleiotropic signaling molecule that acts as a ligand for five G-protein coupled receptors (S1P1-5) whose downstream effects are implicated in a variety of important pathologies including sickle cell disease, cancer, inflammation, and fibrosis. The synthesis of S1P is catalyzed by sphingosine kinase (SphK) isoforms 1 and 2. Isozyme SphK2 can localize in the nucleus to inhibit DNA synthesis and regulate HDAC1/2 activity) [Patwardhan 2015]; modeling of the catalytic mechanism, overview. Residue Asp81 plays a critical role in the phosphoryl transfer step, but not in the binding of ATP [Wang 2013]; physiological function (lipid kinase sphingosine kinase 1 catalyzes the conversion of sphingosine to sphingosine-1-phosphate, which plays a role in lymphocyte trafficking, angiogenesis, and response to apoptotic stimuli. As a central enzyme in modulating the sphingosine-1-phosphate levels in cells, the enzyme is an important regulator for diverse cellular functions) [Wang 2013]; malfunction (sphingosine kinase-1 silencing decreases the expression of various immunosuppressive factors in the tumor microenvironment to limit regulatory T cell infiltration) [Imbert 2020]; physiological function (sphingosine kinase-1 is a key regulator of anti-tumor immunity. Increased expression of the enzyme in tumor cells is significantly associated with shorter survival in metastatic melanoma patients treated with anti-programmed cell death protein-1) [Imbert 2020]
Expression in Homo sapiens: up-regulated (treatment with inhibitors N,N-dimethylsphingosine or DL-threo-dihydrosphingosine or with doxorubicin leads to increase in expression as a result of apoptotic stress. The caspase inhibitor ZVAD reduces not only doxorubicin-induced lethality but also the increased expression of SphK1 and secretion of sphingosine 1-phosphate) [Gude 2008]; down-regulated (SphK1 inhibition by docetaxel is a two-step process involving an initial loss of enzyme activity followed by a decrease in SphK1 gene expression. Both pharmacological and siRNA-mediated SphK1 inhibition leads to a four-fold decrease in the docetaxel IC50 dose) [Sauer 2009]; up-regulated (hypoxia increases SK1 mRNA levels, protein expression, and enzyme activity, followed by intracellular sphingosine 1-phosphate production and sphingosine 1-phosphate release. Knockdown of hypoxia-inducible factor HIF-2 by small interfering RNA abolishes the induction of SK1 and the production of extracellular shpingosine 1-phosphate after CoCl2 treatment, whereas HIF-1 small interfering RNA results in an increase of HIF-2 and of SK1 protein levels. HIF-2 binds the SK1 promoter) [Anelli 2008]; up-regulated (the expression of IL-1 correlates with the expression of SphK1 in glioblastoma cells. IL-1 up-regulates SphK1 mRNA levels, protein expression, and activity in both primary human astrocytes and various glioblastoma cell lines, it does not affect SphK2 expression. The IL-1-induced SphK1 up-regulation can be blocked by the inhibition of c-Jun N-terminal kinase, the overexpression of the dominant-negative c-Jun(TAM67), and the down-regulation of c-Jun expression by small interference RNA. Activation of SphK1 expression by IL-1 occurs on the level of transcription and is mediated via a novel AP-1 element located within the first intron of the sphk1 gene) [Paugh 2009]; up-regulated (transforming growth factor TGF-beta2 activates the promoter of isoform Sk1, resulting in upregulation of its mRNa and protein expression) [Ren 2009]; up-regulated (long-term removal of androgen support in LNCaP and C4-2B cells results in a progressive increase in SphK1 expression and activity throughout the progression to androgen-independence state, which is characterized by the acquisition of a neuroendocrine-like cell phenotype) [Dayon 2009]; up-regulated (in bronchial epithelial cells, SphK1 and MUC5AC expression is increased by IL-13 treatment at both protein and mRNA levels, whereas SphK2 expression is not changed. Inhibitor N,N-dimethylsphingosine decreases MUC5AC expression up-regulated by IL-13 treatment and inhibits IL-13-induced ERK1/2 phosphorylation but neither p38 MAPK nor STAT6 phosphorylation) [Kono 2010]
Expression in Homo sapiens: up-regulated (knockdown of isoform SK2 expression results in overexpression of isoform SK1 in several cell lines. Treatment with inhibitor (2S,3R,4E)-2-(dimethylamino)octadec-4-ene-1,3-diol triples the levels of isoform SK1 mRNA, but only slightly increases isoform SK2 expression. Treatment with inhibitor 2-(4-hydroxyanilino)-4-(4-chlorophenyl)thiazole increases mRNAs for both isoforms SK1 and SK2 by about 4fold) [Gao 2012]; up-regulated (sphingosine kinase-1 transcript levels are higher in human primary melanomas as compared to nevi) [Imbert 2020]

References:
[Roberts 2004] Roberts, J.L.; Moretti, P.A.B.; Darrow, A.L.; Derian, C.K.; Vadas, M.A.; Pitson, S.M. An assay for sphingosine kinase activity using biotinylated sphingosine and streptavidin-coated membranes (2004), Anal. Biochem., 331, 122-129.
[Billich 2003] Billich, A.; Bornancin, F.; Devay, P.; Mechtcheriakova, D.; Urtz, N.; Baumruker, T. Phosphorylation of the immunomodulatory drug FTY720 by sphingosine kinases (2003), J. Biol. Chem., 278, 47408-47415.
[Gamble 2009] Gamble, J.R.; Sun, W.Y.; Li, X.; Hahn, C.N.; Pitson, S.M.; Vadas, M.A.; Bonder, C.S. Sphingosine kinase-1 associates with integrin alphaVbeta3 to mediate endothelial cell survival (2009), Am. J. Pathol., 175, 2217-2225.
[Hayashi 2009] Hayashi, H.; Nakagami, H.; Takami, Y.; Koriyama, H.; Mori, M.; Tamai, K.; Sun, J.; Nagao, K.; Morishita, R.; Kaneda, Y. FHL-2 suppresses VEGF-induced phosphatidylinositol 3-kinase/Akt activation via interaction with sphingosine kinase-1 (2009), Arterioscler. Thromb. Vasc. Biol., 29, 909-914.
[Li 2008a] Li, X.; Stankovic, M.; Bonder, C.S.; Hahn, C.N.; Parsons, M.; Pitson, S.M.; Xia, P.; Proia, R.L.; Vadas, M.A.; Gamble, J.R. Basal and angiopoietin-1-mediated endothelial permeability is regulated by sphingosine kinase-1 (2008), Blood, 111, 3489-3497.
[Guo 2008] Guo, Q.; Li, Q.; Liu, H.; Li, R.; Wu, C.; Wang, L. Sphingosine kinase 1 gene transfer reduces postoperative peritoneal adhesion in an experimental model (2008), Br. J. Surg., 95, 252-258.
[Ader 2008] Ader, I.; Brizuela, L.; Bouquerel, P.; Malavaud, B.; Cuvillier, O. Sphingosine kinase 1: a new modulator of hypoxia inducible factor 1alpha during hypoxia in human cancer cells (2008), Cancer Res., 68, 8635-8642.
[Yan 2008] Yan, G.; Chen, S.; You, B.; Sun, J. Activation of sphingosine kinase-1 mediates induction of endothelial cell proliferation and angiogenesis by epoxyeicosatrienoic acids (2008), Cardiovasc. Res., 78, 308-314.
[Limaye 2009a] Limaye, V.; Vadas, M.A.; Pitson, S.M.; Gamble, J.R. The effects of markedly raised intracellular sphingosine kinase-1 activity in endothelial cells (2009), Cell. Mol. Biol. Lett., 14, 411-423.
[Limaye 2009b] Limaye, V.; Xia, P.; Hahn, C.; Smith, M.; Vadas, M.A.; Pitson, S.M.; Gamble, J.R. Chronic increases in sphingosine kinase-1 activity induce a pro-inflammatory, pro-angiogenic phenotype in endothelial cells (2009), Cell. Mol. Biol. Lett., 14, 424-441.
[Bergelin 2009] Bergelin, N.; Blom, T.; Heikkilae, J.; Loef, C.; Alam, C.; Balthasar, S.; Slotte, J.P.; Hinkkanen, A.; Toernquist, K. Sphingosine kinase as an oncogene: autocrine sphingosine 1-phosphate modulates ML-1 thyroid carcinoma cell migration by a mechanism dependent on protein kinase C-alpha and ERK1/2 (2009), Endocrinology, 150, 2055-2063.
[Sukocheva 2009] Sukocheva, O.; Wang, L.; Verrier, E.; Vadas, M.A.; Xia, P. Restoring endocrine response in breast cancer cells by inhibition of the sphingosine kinase-1 signaling pathway (2009), Endocrinology, 150, 4484-4492.
[Gude 2008] Gude, D.R.; Alvarez, S.E.; Paugh, S.W.; Mitra, P.; Yu, J.; Griffiths, R.; Barbour, S.E.; Milstien, S.; Spiegel, S. Apoptosis induces expression of sphingosine kinase 1 to release sphingosine-1-phosphate as a "come-and-get-me" signal (2008), FASEB J., 22, 2629-2638.
[Billich 2009] Billich, A.; Urtz, N.; Reuschel, R.; Baumruker, T. Sphingosine kinase 1 is essential for proteinase-activated receptor-1 signalling in epithelial and endothelial cells (2009), Int. J. Biochem. Cell Biol., 41, 1547-1555.
[Weigert 2009] Weigert, A.; Schiffmann, S.; Sekar, D.; Ley, S.; Menrad, H.; Werno, C.; Grosch, S.; Geisslinger, G.; Bruene, B. Sphingosine kinase 2 deficient tumor xenografts show impaired growth and fail to polarize macrophages towards an anti-inflammatory phenotype (2009), Int. J. Cancer, 125, 2114-2121.
[Sauer 2009] Sauer, L.; Nunes, J.; Salunkhe, V.; Skalska, L.; Kohama, T.; Cuvillier, O.; Waxman, J.; Pchejetski, D. Sphingosine kinase 1 inhibition sensitizes hormone-resistant prostate cancer to docetaxel (2009), Int. J. Cancer, 125, 2728-2736.
[Sobue 2008a] Sobue, S.; Nemoto, S.; Murakami, M.; Ito, H.; Kimura, A.; Gao, S.; Furuhata, A.; Takagi, A.; Kojima, T.; Nakamura, M.; Ito, Y.; Suzuki, M.; Banno, Y.; Nozawa, Y.; Murate, T. Implications of sphingosine kinase 1 expression level for the cellular sphingolipid rheostat: relevance as a marker for daunorubicin sensitivity of leukemia cells (2008), Int. J. Hematol., 87, 266-275.
[Anelli 2008] Anelli, V.; Gault, C.; Cheng, A.; Obeid, L. Sphingosine kinase 1 is up-regulated during hypoxia in U87MG glioma cells: Role of hypoxia-inducible factors 1 and 2 (2008), J. Biol. Chem., 283, 3365-3375.
[Paugh 2009] Paugh, B.S.; Bryan, L.; Paugh, S.W.; Wilczynska, K.M.; Alvarez, S.M.; Singh, S.K.; Kapitonov, D.; Rokita, H.; Wright, S.; Griswold-Prenner, I.; Milstien, S.; Spiegel, S.; Kordula, T. Interleukin-1 regulates the expression of sphingosine kinase 1 in glioblastoma cells (2009), J. Biol. Chem., 284, 3408-3417.
[Ren 2009] Ren, S.; Babelova, A.; Moreth, K.; Xin, C.; Eberhardt, W.; Doller, A.; Pavenstaedt, H.; Schaefer, L.; Pfeilschifter, J.; Huwiler, A. Transforming growth factor-beta2 upregulates sphingosine kinase-1 activity, which in turn attenuates the fibrotic response to TGF-beta2 by impeding CTGF expression (2009), Kidney Int., 76, 857-867.
[Schnitzer 2009] Schnitzer, S.E.; Weigert, A.; Zhou, J.; Bruene, B. Hypoxia enhances sphingosine kinase 2 activity and provokes sphingosine-1-phosphate-mediated chemoresistance in A549 lung cancer cells (2009), Mol. Cancer Res., 7, 393-401.
[Pchejetski 2008] Pchejetski, D.; Doumerc, N.; Golzio, M.; Naymark, M.; Teissie, J.; Kohama, T.; Waxman, J.; Malavaud, B.; Cuvillier, O. Chemosensitizing effects of sphingosine kinase-1 inhibition in prostate cancer cell and animal models (2008), Mol. Cancer Ther., 7, 1836-1845.
[Miller 2008] Miller, A.V.; Alvarez, S.E.; Spiegel, S.; Lebman, D.A. Sphingosine kinases and sphingosine-1-phosphate are critical for transforming growth factor beta-induced extracellular signal-regulated kinase 1 and 2 activation and promotion of migration and invasion of esophageal cancer cells (2008), Mol. Cell. Biol., 28, 4142-4151.
[Maceyka 2008] Maceyka, M.; Alvarez, S.E.; Milstien, S.; Spiegel, S. Filamin A links sphingosine kinase 1 and sphingosine-1-phosphate receptor 1 at lamellipodia to orchestrate cell migration (2008), Mol. Cell. Biol., 28, 5687-5697.
[Dayon 2009] Dayon, A.; Brizuela, L.; Martin, C.; Mazerolles, C.; Pirot, N.; Doumerc, N.; Nogueira, L.; Golzio, M.; Teissie, J.; Serre, G.; Rischmann, P.; Malavaud, B.; Cuvillier, O. Sphingosine kinase-1 is central to androgen-regulated prostate cancer growth and survival (2009), PLoS ONE, 4, e8048.
[Kono 2010] Kono, Y.; Nishiuma, T.; Okada, T.; Kobayashi, K.; Funada, Y.; Kotani, Y.; Jahangeer, S.; Nakamura, S.I.; Nishimura, Y. Sphingosine kinase 1 regulates mucin production via ERK phosphorylation (2010), Pulm. Pharmacol. Ther., 23, 36-42.
[Siow 2010] Siow, D.L.; Anderson, C.D.; Berdyshev, E.V.; Skobeleva, A.; Pitson, S.M.; Wattenberg, B.W. Intracellular localization of sphingosine kinase 1 alters access to substrate pools but does not affect the degradative fate of sphingosine-1-phosphate (2010), J. Lipid Res., 51, 2546-2559.
[Cho 2011] Cho, S.Y.; Lee, H.J.; Jeong, S.J.; Lee, H.J.; Kim, H.S.; Chen, C.Y.; Lee, E.O.; Kim, S.H. Sphingosine kinase 1 pathway is involved in melatonin-induced HIF-1alpha inactivation in hypoxic PC-3 prostate cancer cells (2011), J. Pineal Res., 51, 87-93.
[Park 2011] Park, S.W.; Kim, M.; Kim, M.; DAgati, V.D.; Lee, H.T. Sphingosine kinase 1 protects against renal ischemia-reperfusion injury in mice by sphingosine-1-phosphate1 receptor activation (2011), Kidney Int., 80, 1315-1327.
[Gao 2012] Gao, P.; Peterson, Y.; Smith, R.; Smith, C. Characterization of isoenzyme-selective inhibitors of human sphingosine kinases (2012), PLoS ONE, 7, e44543.
[Baker 2013] Baker, D.; Pham, T.; Sparks, M. Structure and catalytic function of sphingosine kinases: analysis by site-directed mutagenesis and enzyme kinetics (2013), Biochim. Biophys. Acta, 1831, 139-146.
[Dickinson 2015] Dickinson, A.; Meyer, M.; Pawlak, E.; Gomez, S.; Jaspers, I.; Allbritton, N. Analysis of sphingosine kinase activity in single natural killer cells from peripheral blood (2015), Integr. Biol., 7, 392-401.
[Adada 2013] Adada, M.M.; Orr-Gandy, K.A.; Snider, A.J.; Canals, D.; Hannun, Y.A.; Obeid, L.M.; Clarke, C.J. Sphingosine kinase 1 regulates tumor necrosis factor-mediated RANTES induction through p38 mitogen-activated protein kinase but independently of nuclear factor kappaB activation (2013), J. Biol. Chem., 288, 27667-27679.
[Baek 2013] Baek, D.; MacRitchie, N.; Anthony, N.; MacKay, S.; Pyne, S.; Pyne, N.; Bittman, R. Structure-activity relationships and molecular modeling of sphingosine kinase inhibitors (2013), J. Med. Chem., 56, 9310-9327.
[Patwardhan 2015] Patwardhan, N.N.; Morris, E.A.; Kharel, Y.; Raje, M.R.; Gao, M.; Tomsig, J.L.; Lynch, K.R.; Santos, W.L. Structure-activity relationship studies and in vivo activity of guanidine-based sphingosine kinase inhibitors: discovery of SphK1- and SphK2-selective inhibitors (2015), J. Med. Chem., 58, 1879-1899.
[Wang 2013] Wang, Z.; Min, X.; Xiao, S.H.; Johnstone, S.; Romanow, W.; Meininger, D.; Xu, H.; Liu, J.; Dai, J.; An, S.; Thibault, S.; Walker, N. Molecular basis of sphingosine kinase 1 substrate recognition and catalysis (2013), Structure, 21, 798-809.
[Kashem 2016] Kashem, M.; Kennedy, C.; Fogarty, K.; Dimock, J.; Zhang, Y.; Sanville-Ross, M.; Skow, D.; Brunette, S.; Swantek, J.; Hummel, H.; Swindle, J.; Nelson, R. A high-throughput genetic complementation assay in yeast cells identified selective inhibitors of sphingosine kinase 1 not found using a cell-free enzyme assay (2016), Assay Drug Dev. Technol., 14, 39-49 .
[Imbert 2020] Imbert, C.; Montfort, A.; Fraisse, M.; Marcheteau, E.; Gilhodes, J.; Martin, E.; Bertrand, F.; Marcellin, M.; Burlet-Schiltz, O.; Peredo, A.G.; Garcia, V.; Carpentier, S.; Tartare-Deckert, S.; Brousset, P.; Rochaix, P.; Puisset, F.; Filleron, T.; Meyer, N.; Lamant, L.; Levade, T.; Segui, B.; Andrieu-Abadie, N.; Colacios, C. Resistance of melanoma to immune checkpoint inhibitors is overcome by targeting the sphingosine kinase-1 (2020), Nat. Commun., 11, 437 .